Glucocorticoid receptor regulatory network

Organism: Homo sapiens
Source: NCI-Nature Pathway Interaction Database reg_gr_pathway

Outcomes:
- apoptosis: activators (+): cortisol/GR alpha (dimer) {active, form 2}
- regulation of protein stability: activators (+): TSG101
- histone acetylation: negative regulators: cortisol/GR alpha (monomer)
- histone acetylation: activators (+): Cbp/p300
- chromatin remodeling: activators (+): cortisol/GR alpha/BRG1/BAF155/BAF170/BAF60A
- MAPKKK cascade: activators (+): response to stress
- MAPKKK cascade: activators (+): cortisol/GR alpha (dimer) {form 1}
- proteasomal ubiquitin-dependent protein catabolic process: negative regulators: 14-3-3 eta (YWHAH)
- proteasomal ubiquitin-dependent protein catabolic process: activators (+): MDM2
- proteasomal ubiquitin-dependent protein catabolic process: activators (+): response to hypoxia

Steps (the source gives no order; links and order are inferred where one step's product is used by another), forming a cycle whose starting point here is arbitrary:

(1) Complex assembly
Equation: cortisol + FKBP52 (FKBP4) + GR alpha/HSP90/FKBP51/HSP90 -> cortisol/GR alpha (dimer)/Hsp90/FKBP52/HSP90 + FKBP51 + cortisol/GR alpha (monomer)/Hsp90/FKBP52/HSP90
Where:
  GR alpha/HSP90/FKBP51/HSP90 = complex of FKBP51, 2 HSP90 (HSP90AA1), GR alpha (NR3C1)
  cortisol/GR alpha (dimer)/Hsp90/FKBP52/HSP90 = complex of 2 HSP90 (HSP90AA1), 2 GR alpha (NR3C1), 2 cortisol, FKBP52 (FKBP4)
  cortisol/GR alpha (monomer)/Hsp90/FKBP52/HSP90 = complex of 2 HSP90 (HSP90AA1), GR alpha (NR3C1), cortisol, FKBP52 (FKBP4)
Evidence (PubMed): 8898375, 11751894
Followed by: step 2, step 3

(2) Complex assembly
Equation: cortisol/GR alpha (dimer)/Hsp90/FKBP52/HSP90 -> cortisol/GR alpha (dimer) {form 1} [nucleus] + 2 HSP90 (HSP90AA1) + FKBP52 (FKBP4)
Where:
  cortisol/GR alpha (dimer) {form 1} = complex of 2 GR alpha (NR3C1), 2 cortisol
Evidence (PubMed): 8898375, 11751894
Followed by: step 1, step 32, step 19, step 34, step 35, step 36, step 37, step 20, step 24, step 14, step 26, step 43, step 28, step 16, step 13, MAPKKK cascade

(3) Complex assembly
Equation: cortisol/GR alpha (monomer)/Hsp90/FKBP52/HSP90 -> 2 HSP90 (HSP90AA1) + FKBP52 (FKBP4) + cortisol/GR alpha (monomer) [nucleus]
Where:
  cortisol/GR alpha (monomer) = complex of GR alpha (NR3C1), cortisol
Evidence (PubMed): 8898375, 11751894
Followed by: step 1, step 29, step 30, step 17, step 31, step 33, step 10, step 36, step 11, step 38, step 39, step 40, step 41, step 42, step 4, step 7, step 44, step 45, step 46, step 47, step 9, step 48, step 49, step 50, step 51, step 52, step 53, histone acetylation

(4)
Equation: Jnk1 (MAPK8) -> Jnk1 (MAPK8) {active, O-phospho-L-threonine at 183, O4'-phospho-L-tyrosine at 185}
Compartment: nucleus
Negative regulators: cortisol/GR alpha (monomer)
Evidence (PubMed): 10974006
Followed by: step 5

(5)
Equation: Jun -> Jun {active, O-phospho-L-serine at 63, O-phospho-L-serine at 73}
Compartment: nucleus
Catalysed by: Jnk1 (MAPK8) {active, O-phospho-L-threonine at 183, O4'-phospho-L-tyrosine at 185}
Evidence (PubMed): 9407028
Followed by: step 6, step 12

(6) Complex assembly
Equation: Jun {active, O-phospho-L-serine at 63, O-phospho-L-serine at 73} [nucleus] + Fos -> JUN/FOS {active, form 3} [nucleus]
Where:
  JUN/FOS {active, form 3} = complex of Jun {O-phospho-L-serine at 63, O-phospho-L-serine at 73}, Fos
Evidence (PubMed): 9407028
Followed by: step 8, step 10, step 11, step 7, step 9

(7) Complex assembly
Equation: cortisol/GR alpha (monomer) + JUN/FOS {active, form 3} -> cortisol/GR alpha (monomer)/JUN/FOS {inactive}
Compartment: nucleus
Where:
  cortisol/GR alpha (monomer)/JUN/FOS {inactive} = complex of Jun, GR alpha (NR3C1), cortisol, Fos
Evidence (PubMed): 2169352, 2169351, 2169353
Followed by: step 8

(8) Gene expression
Product: MMP1
Activators (+): JUN/FOS {active, form 3} [nucleus]
Negative regulators: cortisol/GR alpha (monomer)/JUN/FOS {inactive} [nucleus]
Evidence (PubMed): 2169352, 2169351, 2169353

(9) Gene expression
Product: IFN-gamma (IFNG)
Compartment: extracellular region
Activators (+): JUN/FOS {active, form 3} [nucleus]
Negative regulators: cortisol/GR alpha (monomer) [nucleus]
Evidence (PubMed): 7759501
Followed by: apoptosis

(10) Gene expression
Product: K5 (KRT5)
Activators (+): JUN/FOS {active, form 3} [nucleus]
Negative regulators: cortisol/GR alpha (monomer) [nucleus]
Evidence (PubMed): 10825196

(11) Gene expression
Product: K17 (KRT17)
Activators (+): JUN/FOS {active, form 3} [nucleus]
Negative regulators: cortisol/GR alpha (monomer) [nucleus]
Evidence (PubMed): 10825196

(12) Complex assembly
Equation: 2 Jun {active, O-phospho-L-serine at 63, O-phospho-L-serine at 73} -> JUN (dimer) {active, form 1}
Compartment: nucleus
Where:
  JUN (dimer) {active, form 1} = complex of 2 Jun {O-phospho-L-serine at 63, O-phospho-L-serine at 73}
Evidence (PubMed): 1708774
Followed by: step 13

(13) Gene expression
Product: AFP
Activators (+): cortisol/GR alpha (dimer) {form 1} [nucleus] | JUN (dimer) {active, form 1} [nucleus]
Evidence (PubMed): 1708774

(14)
Equation: cortisol/GR alpha (dimer) {form 1} [nucleus] -> cortisol/GR alpha (dimer) {inactive, form 3} [cytoplasm]
Catalysed by: JNK family-active (MAPK8) {active}
Activators (+): the process response to UV
Where:
  cortisol/GR alpha (dimer) {inactive, form 3} = complex of 2 cortisol, 2 GR alpha (NR3C1) {O-phospho-L-serine at 226}
  JNK family-active (MAPK8) {active} = any of Jnk1 (MAPK8) {active, O-phospho-L-threonine at 183, O4'-phospho-L-tyrosine at 185}, JNK2 (MAPK9) {active, O-phospho-L-threonine at 183, O4'-phospho-L-tyrosine at 185}, JNK3 (MAPK10) {active, O-phospho-L-threonine at 221, O4'-phospho-L-tyrosine at 223}
Evidence (PubMed): 9482836, 12351702, 18337589
Followed by: step 15

(15)
Equation: cortisol/GR alpha (dimer) {inactive, form 3} -> cortisol/GR alpha (dimer) {inactive, form 1}
Compartment: cytoplasm
Catalysed by: SUMO2
Where:
  cortisol/GR alpha (dimer) {inactive, form 1} = complex of 2 GR alpha (NR3C1) {O-phospho-L-serine at 226, sumoylated lysine at 277, sumoylated lysine at 293}, 2 cortisol
Evidence (PubMed): 18337589
Followed by: step 16

(16) Gene expression
Product: TAT
Activators (+): cortisol/GR alpha (dimer) {form 1} [nucleus]
Negative regulators: cortisol/GR alpha (dimer) {inactive, form 1} [cytoplasm]
Evidence (PubMed): 2905764, 18337589

(17) Complex assembly
Equation: NF kappa B1 p50/RelA/Cbp + cortisol/GR alpha (monomer) [nucleus] + HDAC2 [nucleus] -> NF kappa B1 p50/RelA/Cbp/cortisol/GR alpha (monomer)/HDAC2
Activators (+): the process interleukin-1 receptor activity
Where:
  NF kappa B1 p50/RelA/Cbp = complex of NF kappa B1 p50 (NFKB1), Cbp/p300, RelA
  Cbp/p300 = any of p300 (EP300), CBP (CREBBP)
  NF kappa B1 p50/RelA/Cbp/cortisol/GR alpha (monomer)/HDAC2 = complex of NF kappa B1 p50 (NFKB1), GR alpha (NR3C1), HDAC2, Cbp/p300, RelA, cortisol
Evidence (PubMed): 10958685
Followed by: step 18

(18) Gene expression
Product: GM-CSF (CSF2)
Compartment: extracellular region
Activators (+): the process histone acetylation
Negative regulators: NF kappa B1 p50/RelA/Cbp/cortisol/GR alpha (monomer)/HDAC2
Evidence (PubMed): 10958685

(19) Complex assembly
Equation: BRG1/BAF155/BAF170/BAF60A + cortisol/GR alpha (dimer) {form 1} -> cortisol/GR alpha/BRG1/BAF155/BAF170/BAF60A
Compartment: nucleus
Where:
  BRG1/BAF155/BAF170/BAF60A = complex of BRG1 (SMARCA4), SRG3 (SMARCC1), BAF60A (SMARCD1), BAF170 (SMARCC2)
  cortisol/GR alpha/BRG1/BAF155/BAF170/BAF60A = complex of BRG1 (SMARCA4), SRG3 (SMARCC1), 2 GR alpha (NR3C1), BAF60A (SMARCD1), BAF170 (SMARCC2), 2 cortisol
Evidence (PubMed): 12917342
Followed by: step 25, chromatin remodeling

(20)
Equation: cortisol/GR alpha (dimer) {form 1} -> cortisol/GR alpha (dimer) {form 3}
Compartment: nucleus
Where:
  cortisol/GR alpha (dimer) {form 3} = complex of 2 GR alpha (NR3C1) {ubiquitinylated lysine at 419}, 2 cortisol
Evidence (PubMed): 11555652
Followed by: step 21, step 22, step 23

(21) Gene expression
Product: BAX
Activators (+): p53 (TP53) [nucleus]
Negative regulators: cortisol/GR alpha (dimer) {form 3} [nucleus]
Evidence (PubMed): 11080152

(22) Complex assembly
Equation: p53 (TP53) [nucleus] + cortisol/GR alpha (dimer) {form 3} [nucleus] -> cortisol/GR alpha (dimer)/p53 {inactive} [cytoplasm]
Where:
  cortisol/GR alpha (dimer)/p53 {inactive} = complex of 2 GR alpha (NR3C1) {ubiquitinylated lysine at 419}, p53 (TP53), 2 cortisol
Evidence (PubMed): 11080152, 11562347, 9215863

(23) Gene expression
Product: p21CIP1 (CDKN1A)
Activators (+): p53 (TP53) [nucleus]
Negative regulators: cortisol/GR alpha (dimer) {form 3} [nucleus]
Evidence (PubMed): 11080152

(24)
Equation: cortisol/GR alpha (dimer) {form 1} -> cortisol/GR alpha (dimer) {form 4}
Compartment: nucleus
Catalysed by: CDK5R1/CDK5 {active}
Where:
  cortisol/GR alpha (dimer) {form 4} = complex of 2 GR alpha (NR3C1) {O-phospho-L-serine at 203, O-phospho-L-serine at 211}, 2 cortisol
  CDK5R1/CDK5 {active} = complex of CDK5R1, CDK5
Evidence (PubMed): 17440046
Followed by: step 25

(25) Gene expression
Product: SGK1
Activators (+): Cbp/p300 | cortisol/GR alpha/BRG1/BAF155/BAF170/BAF60A [nucleus]
Negative regulators: cortisol/GR alpha (dimer) {form 4} [nucleus]
Evidence (PubMed): 17440046

(26) Complex assembly
Equation: Src-1 (NCOA1) + cortisol/GR alpha (dimer) {form 1} [nucleus] -> cortisol/GR alpha (dimer)/Src-1 [nucleus]
Where:
  cortisol/GR alpha (dimer)/Src-1 = complex of 2 GR alpha (NR3C1), 2 Src-1 (NCOA1), 2 cortisol
Evidence (PubMed): 12118039
Followed by: step 27

(27) Gene expression
Product: PEPCK (PCK2)
Activators (+): cortisol/GR alpha (dimer)/Src-1 [nucleus]
Negative regulators: Akt1 {active, O-phospho-L-threonine at 308, O-phospho-L-serine at 473}
Evidence (PubMed): 12118039, 9765258

(28)
Equation: cortisol/GR alpha (dimer) {form 1} -> cortisol/GR alpha (dimer) {active, form 2}
Compartment: nucleus
Catalysed by: p38alpha-beta-active (MAPK14) {active}
Activators (+): the process T-Lymphocyte
Where:
  cortisol/GR alpha (dimer) {active, form 2} = complex of 2 GR alpha (NR3C1) {O-phospho-L-serine at 211}, 2 cortisol
  p38alpha-beta-active (MAPK14) {active} = any of p38 alpha (MAPK14) {active, O-phospho-L-threonine at 180, O4'-phospho-L-tyrosine at 182}, p38 beta (MAPK11) {active, O-phospho-L-threonine at 180, O4'-phospho-L-tyrosine at 182}
Evidence (PubMed): 15817653
Followed by: apoptosis

(29) Gene expression
Product: IL2
Compartment: extracellular region
Activators (+): JUN/FOS/NFAT1-c-4 {active} [nucleus]
Negative regulators: cortisol/GR alpha (monomer) [nucleus]
Where:
  JUN/FOS/NFAT1-c-4 {active} = complex of Fos {O-phospho-L-serine, O-phospho-L-threonine}, NFAT1-c-4 (NFATC2) {active}, Jun {O-phospho-L-serine at 63, O-phospho-L-serine at 73}
Evidence (PubMed): 1740658

(30) Gene expression
Product: FGG
Activators (+): cortisol/GR alpha (monomer) [nucleus] | STAT3 (dimer)-active {active} [nucleus]
Evidence (PubMed): 9388192

(31) Gene expression
Product: IL13
Compartment: extracellular region
Activators (+): JUN/FOS/NFAT1-c-4 {active} [nucleus] | GATA3
Negative regulators: cortisol/GR alpha (monomer) [nucleus]
Evidence (PubMed): 15826950

(32) Complex assembly
Equation: GR beta (NR3C1) + TIF2 (NCOA2) + cortisol/GR alpha (dimer) {form 1} -> cortisol/GR alpha (dimer)/TIF2 + GR beta/TIF2
Compartment: nucleus
Where:
  cortisol/GR alpha (dimer)/TIF2 = complex of 2 GR alpha (NR3C1), 2 TIF2 (NCOA2), 2 cortisol
  GR beta/TIF2 = complex of GR beta (NR3C1), TIF2 (NCOA2)
Evidence (PubMed): 12151000, 15459252

(33) Gene expression
Product: IL4
Compartment: extracellular region
Activators (+): NFATc (NFATC1) {active} [nucleus]
Negative regulators: cortisol/GR alpha (monomer) [nucleus]
Evidence (PubMed): 10623828

(34) Gene expression
Product: NR1I3
Activators (+): cortisol/GR alpha (dimer) {form 1} [nucleus]
Evidence (PubMed): 12511605

(35)
Equation: cortisol/GR alpha (dimer) {form 1} -> cortisol/GR alpha (dimer) {form 2}
Compartment: nucleus
Catalysed by: GSK3beta {active}
Where:
  cortisol/GR alpha (dimer) {form 2} = complex of 2 GR alpha (NR3C1) {O-phospho-L-serine at 404}, 2 cortisol
Evidence (PubMed): 18838540

(36) Gene expression
Product: POMC
Activators (+): NUR77 (NR4A1)
Negative regulators: cortisol/GR alpha (monomer) [nucleus] | cortisol/GR alpha (dimer) {form 1} [nucleus]
Evidence (PubMed): 9315653, 8428574, 2586521

(37)
Equation: cortisol/GR alpha (dimer) {form 1} -> cortisol/GR alpha (dimer) {inactive, form 2}
Compartment: nucleus
Catalysed by: Erk1-2-active (MAPK3) {active}
Where:
  cortisol/GR alpha (dimer) {inactive, form 2} = complex of 2 GR alpha (NR3C1), 2 cortisol
  Erk1-2-active (MAPK3) {active} = any of Erk1 (MAPK3) {active, O-phospho-L-threonine at 201, O4'-phospho-L-tyrosine at 203}, Erk2 (MAPK1) {active, O-phospho-L-threonine at 182, O4'-phospho-L-tyrosine at 184}
Evidence (PubMed): 9482836

(38) Gene expression
Product: ICAM1
Activators (+): NF kappa B1 p50/RelA {form 2}
Negative regulators: cortisol/GR alpha (monomer) [nucleus]
Where:
  NF kappa B1 p50/RelA {form 2} = complex of NF kappa B1 p50 (NFKB1), RelA
Evidence (PubMed): 10760263

(39) Gene expression
Product: IL8 (CXCL8)
Compartment: extracellular region
Activators (+): NF kappa B1 p50/RelA {form 2}
Negative regulators: cortisol/GR alpha (monomer) [nucleus]
Evidence (PubMed): 10760263

(40) Gene expression
Product: Prolactin (PRL)
Activators (+): Oct-1 (POU2F1) | PBX1
Negative regulators: cortisol/GR alpha (monomer) [nucleus]
Evidence (PubMed): 9722596

(41) Gene expression
Product: IL6
Compartment: extracellular region
Activators (+): NF kappa B1 p50/RelA {form 2}
Negative regulators: cortisol/GR alpha (monomer) [nucleus]
Evidence (PubMed): 8290595

(42) Gene expression
Product: K14 (KRT14)
Negative regulators: cortisol/GR alpha (monomer) [nucleus] | Cbp/p300
Evidence (PubMed): 10825196

(43) Gene expression
Product: EGR1
Activators (+): the process response to stress | cortisol/GR alpha (dimer) {form 1} [nucleus]
Evidence (PubMed): 15834420

(44) Gene expression
Product: Osteocalcin (BGLAP)
Compartment: extracellular region
Activators (+): TBP [nucleus]
Negative regulators: cortisol/GR alpha (monomer) [nucleus]
Evidence (PubMed): 9388207

(45) Gene expression
Product: VIPR1
Negative regulators: cortisol/GR alpha (monomer) [nucleus]
Evidence (PubMed): 8702844

(46) Gene expression
Product: FCGR1 (FCGR2A)
Compartment: extracellular region
Activators (+): the process interferon-gamma receptor activity | SPI1 | cortisol/GR alpha (monomer) [nucleus]
Evidence (PubMed): 10820245

(47) Gene expression
Product: Prolactin (PRL)
Activators (+): the process Pituitary Gland | Pit-1 (POU1F1)
Negative regulators: cortisol/GR alpha (monomer) [nucleus]
Evidence (PubMed): 9426156

(48) Gene expression
Product: IL5
Compartment: extracellular region
Activators (+): JUN/FOS/NFAT1-c-4 {active} [nucleus] | GATA3
Negative regulators: cortisol/GR alpha (monomer) [nucleus] | HDAC1 [nucleus]
Evidence (PubMed): 15826950

(49) Gene expression
Product: T-bet (TBX21)
Negative regulators: cortisol/GR alpha (monomer) [nucleus]
Evidence (PubMed): 17215482

(50) Gene expression
Product: GPHA1 (CGA)
Compartment: extracellular region
Activators (+): CREB1 [nucleus]
Negative regulators: cortisol/GR alpha (monomer) [nucleus]
Evidence (PubMed): 2838908, 1387550

(51) Gene expression
Product: ELAM1 (SELE)
Activators (+): NF kappa B1 p50/RelA {form 2}
Negative regulators: cortisol/GR alpha (monomer) [nucleus]
Evidence (PubMed): 10760263

(52) Gene expression
Product: IRF1
Compartment: extracellular region
Activators (+): STAT1 (dimer) {active, form 1} [nucleus] | cortisol/GR alpha (monomer) [nucleus]
Where:
  STAT1 (dimer) {active, form 1} = complex of 2 STAT1 {O4'-phospho-L-tyrosine at 701}
Evidence (PubMed): 10820245

(53) Gene expression
Product: Beta Casein (CSN2)
Compartment: extracellular region
Activators (+): the process prolactin receptor activity | cortisol/GR alpha (monomer) [nucleus] | STAT5 (dimer)-active {active}
Where:
  STAT5 (dimer)-active {active} = any of STAT5B (dimer) {active, form 1}, STAT5A/B (dimer) {active}, STAT5A (dimer) {active, form 1}
  STAT5B (dimer) {active, form 1} = complex of 2 STAT5B {O4'-phospho-L-tyrosine at 699}
  STAT5A (dimer) {active, form 1} = complex of 2 STAT5A {O4'-phospho-L-tyrosine at 694}
Evidence (PubMed): 8878484

(54) Transport
Equation: MDM2 -> MDM2 [cytoplasm]
Catalysed by: cortisol
Activators (+): the process response to hypoxia
Evidence (PubMed): 11562347
Followed by: proteasomal ubiquitin-dependent protein catabolic process

(55) Complex assembly
Equation: 14-3-3 S (SFN) + GR alpha/HSP90/FKBP51/HSP90 -> GR alpha/HSP90/FKBP51/HSP90/14-3-3 {inactive}
Where:
  GR alpha/HSP90/FKBP51/HSP90/14-3-3 {inactive} = complex of 14-3-3 (SFN), FKBP51, 2 HSP90 (HSP90AA1), GR alpha (NR3C1)
Evidence (PubMed): 12730237

(56) Complex assembly
Equation: SUV420H1 (KMT5B) + TIF2 (NCOA2) [nucleus] -> TIF2/SUV420H1
Where:
  TIF2/SUV420H1 = complex of SUV420H1 (KMT5B), TIF2 (NCOA2)
Evidence (PubMed): 19074285

(57) Complex assembly
Equation: PP5C (PPP5C) + GR alpha/HSP90/FKBP51/HSP90 -> GR alpha/HSP90/FKBP51/HSP90/PP5C
Where:
  GR alpha/HSP90/FKBP51/HSP90/PP5C = complex of FKBP51, PP5C (PPP5C), 2 HSP90 (HSP90AA1), GR alpha (NR3C1)
Evidence (PubMed): 8943293, 10400612

(58) Complex assembly
Equation: PKA Family-active (PRKACA) {active} + GR (NR3C1) + NF kappa B1 p50/RelA {form 2} -> GR/PKAc + NF kappa B1 p50/RelA/PKAc
Where:
  PKA Family-active (PRKACA) {active} = any of PRKACG {active}, PRKACB {active}, PKA C-alpha (PRKACA) {active}
  GR/PKAc = complex of GR (NR3C1), PKA Family-active (PRKACA) {active}
  NF kappa B1 p50/RelA/PKAc = complex of NF kappa B1 p50 (NFKB1), PKA Family-active (PRKACA) {active}, RelA
Evidence (PubMed): 11027313

Participating genes (85): AFP, AKT1, BAX, BGLAP, CDK5, CDK5R1, CDKN1A, CGA, CREB1, CREBBP, CSF2, CSN2, CXCL8, EGR1, EP300, FCGR2A, FGG, FKBP4, FKBP5, FOS, GATA3, GSK3B, HDAC1, HDAC2, HSP90AA1, ICAM1, IFNG, IL13, IL2, IL4, IL5, IL6, IRF1, JUN, KMT5B, KRT14, KRT17, KRT5, MAPK1, MAPK10, MAPK11, MAPK14, MAPK3, MAPK8, MAPK9, MDM2, MMP1, NCOA1, NCOA2, NFATC1, NFATC2, NFKB1, NR1I3, NR3C1, NR4A1, PBX1, PCK2, POMC, POU1F1, POU2F1, PPP5C, PRKACA, PRKACB, PRKACG, PRL, RELA, SELE, SFN, SGK1, SMARCA4, SMARCC1, SMARCC2, SMARCD1, SPI1, STAT1, STAT5A, STAT5B, SUMO2, TAT, TBP, TBX21, TP53, TSG101, VIPR1, YWHAH